Automatic matches of the figure's words to Homo sapiens gene names (unchecked): PPAT, AIR, PAICS

Caption: Function and regulation of recently found metabolic biocondensates. Illustrations representing the purinosome from mammalian systems (a, b), g‐bodies from yeast (Saccharomyces cerevisiae) and Caenorhabditis elegans (c, d), and rhamnosome from Arabidopsis thaliana (e, f) at the pathway (a, c, e) and cellular (b, d, f) levels. Pathway diagrams are simplified to only contain names for the starting and ending metabolites, as well as intermediates that are directly consumed or produced by enzymes reviewed here. Single reactions that produce intermediates are represented by a straight arrow. Abbreviations of metabolite names and enzymes: phosphoribosylpyrophosphate (PRPP), phosphoribosylpyrophosphate amidotransferase (PPAT), phosphoribosylamine (PRA), N‐formylglycinamide ribonucleotide (FGAR and FGAM), aminoimidazole ribonucleotide (AIR), N‐succinocarboxyamide‐5‐aminoimidazole ribonucleotide (SAICAR), inosine monophosphate (IMP), phosphofructokinase (PFK), enolase (ENO), RHAMNOSE BIOSYNTHESIS 1 (RHM1), uridine diphosphate‐4‐keto‐6‐deoxy‐D‐glucose‐3,5‐epimerase‐4‐reductase 1 (UER1), adenosine diphosphate (ADP), adenosine triphosphate (ATP), oxidized nicotinamide adenine dinucleotide phosphate (NADP+), and reduced nicotinamide adenine dinucleotide phosphate (NADPH)
Paper: Cellular view of metabolism: metabolic biomolecular condensates. Evan V. Saldivar, et al. New Phytol. 2025 Aug 22;248(2). PMC12445833, F2
Pathway figure: Function and regulation of recently found metabolic biocondensates
